Organism: Homo sapiens
Location: Secreted
General function: Involved in growth factor activity
Specific function: Neurotrophic factor that enhances survival and morphological differentiation of dopaminergic neurons and increases their high-affinity dopamine uptake
Domains: TGF_beta (PF00019)

Associated metabolites:
Cyclic AMP

Gene Ontology:
Function: growth factor activity; binding; protein binding; receptor binding

References:
PMID 15489334, PMID 15372022, PMID 9359036, PMID 9497256, PMID 8493557, PMID 7867768, PMID 10366742, PMID 9811930, PMID 8988018, PMID 8968758, PMID 8896568, PMID 8896569, PMID 10917288

Protein: Glial cell line-derived neurotrophic factor (gene GDNF, UniProt P39905, HMDBP02176, locus 5p13.1-p12); also called ATF, Astrocyte-derived trophic factor, hGDNF